ypel3 (ZFIN:ZDB-GENE-030516-4)
GO-CAM causal activity model. Organism: Danio rerio.

Annotated activities:
- ypel3 acts causally upstream of or within brain development [mutant phenotype: PMID 22566537]